Category: Scleroderma, Limited
Organism: Homo sapiens
Source: DisGeNet, disease

Members (6):
- CAV1, CCN2, CCR6, HLA-DRB1, IRF5, KIAA0319L